Exercise Training Enhances BDNF/TrkB Signaling Pathway and Inhibits Apoptosis in Diabetic Cerebral Cortex
Exercise Training Enhances BDNF/TrkB Signaling Pathway and Inhibits Apoptosis in Diabetic Cerebral Cortex. Shiu-Min Cheng, et al. Int J Mol Sci. 2022 Jun;23(12):6740. PMC9223566, F6

The proposed exercise training can arrest neural cell death in streptozotocin-induced diabetes via suppressing neural Fas/FasL-mediated (FasL, Fas, FADD, cleaved-caspase-8, and cleaved-caspase-3) and mitochondria-initiated (tBid, Bax/Bcl2, Bak/BclxL, Bad, Apaf1, cytochrome c, and cleaved-caspase-9) apoptotic pathways as well as enhancing neural BDNF/TrkB survival signaling (BDNF, pTrkB, pGRB2, GAB1, pPI3K, pAKT, Ras, pRaf1, pMEK1/2, pERK1/2, pRSK1, pCREB, and pATF1) and Bcl2-family-mediated survival pathways (Bcl2, BclxL, and pBad).

Text mining of the figure suggests these Homo sapiens genes: FADD, BAD, BCL2, GRB2, GAB1, RAF1
